MNXR203132: reaction in the MetaNetX namespace

Reaction: UDP + H(+) + mogroside IIE = UDP-alpha-D-glucose + mogroside I-A1
Mass and charge balanced.
Compounds:
- UDP (MNXM1102128; chebi:58223), C9H11N2O12P2, charge -3, SMILES O=C1C=CN([C@@H]2O[C@H](COP(=O)([O-])OP(=O)([O-])[O-])[C@@H](O)[C@H]2O)C(=O)N1
- H(+) (MNXM1; mnx:PROTON), H, charge 1, SMILES [H+]
- mogroside IIE (MNXM747893; chebi:145198), C42H72O14, charge 0, SMILES C[C@H](CC[C@@H](O[C@@H]1O[C@H](CO)[C@@H](O)[C@H](O)[C@H]1O)C(C)(C)O)[C@H]1CC[C@@]2(C)[C@@H]3CC=C4[C@@H](CC[C@H](O[C@@H]5O[C@H](CO)[C@@H](O)[C@H](O)[C@H]5O)C4(C)C)[C@]3(C)[C@H](O)C[C@]12C
- UDP-alpha-D-glucose (MNXM1364019; chebi:58885), C15H22N2O17P2, charge -2, SMILES O=C1C=CN([C@@H]2O[C@H](COP(=O)([O-])OP(=O)([O-])O[C@H]3O[C@H](CO)[C@@H](O)[C@H](O)[C@H]3O)[C@@H](O)[C@H]2O)C(=O)N1
- mogroside I-A1 (MNXM1410707; chebi:229951), C36H62O9, charge 0, SMILES C[C@H](CC[C@@H](O[C@@H]1O[C@H](CO)[C@@H](O)[C@H](O)[C@H]1O)C(C)(C)O)[C@H]1CC[C@@]2(C)[C@@H]3CC=C4[C@@H](CC[C@H](O)C4(C)C)[C@]3(C)[C@H](O)C[C@]12C

The same reaction in each source database:
- Rhea 80183: mogroside I-A1 + UDP-alpha-D-glucose = mogroside IIE + UDP + H(+)
